RIPK3 (receptor-interacting serine-threonine kinase 3)
Signalling relations curated in SPIKE. Organism: Homo sapiens.

Member of: TNF-alpha induced complex IIb (complex)
Upstream: TNFRSF1A regulates (effect not stated) RIPK3 by physical interaction [Yu 1999, PMID 10339433]
Upstream: TRAF2 regulates (effect not stated) RIPK3 by physical interaction [Yu 1999, PMID 10339433]
Downstream: RIPK3 inhibits (-) RIPK1 by phosphorylation [Sun 2002, PMID 11734559]
Interacts with: RAI14 (IP) [PMID 14743216]; GNB4 (Y2H) [PMID 14743216, 17145710]; MYO1D (Y2H) [PMID 14743216, 17145710]; DBN1 (Y2H) [PMID 14743216, 17145710]; EEF1D (Y2H) [PMID 14743216, 17145710]; MYO1B (Y2H) [PMID 14743216, 17145710]; TUBB4A (IP) [PMID 14743216]; CAD (Y2H) [PMID 14743216, 17145710]; RUVBL1 (Y2H) [PMID 14743216, 17145710]; SPTBN1 (Y2H) [PMID 14743216, 17145710]; SPTAN1 (Y2H) [PMID 14743216, 17145710]; TUBB2B (Y2H) [PMID 14743216, 17145710]; HSPA8 (IP) [PMID 14743216]; NONO (Y2H) [PMID 14743216, 17145710]; ATAD3A (IP) [PMID 14743216]; AIFM1 (Y2H) [PMID 14743216, 17145710]; MYL12A (IP) [PMID 14743216]; ACTB (Y2H) [PMID 17145710]; LIMA1 (Y2H) [PMID 14743216, 17145710]; ACTG1 (IP) [PMID 14743216]; MYL6B (Y2H) [PMID 14743216, 17145710]; PPP1CB (Y2H) [PMID 14743216, 17145710]; HNRNPH1 (Y2H) [PMID 14743216, 17145710]; DDX5 (Y2H) [PMID 14743216, 17145710]; PPP1R9B (Y2H) [PMID 14743216, 17145710]
Interacts with: PRKDC (Y2H) [PMID 14743216, 17145710]; IQGAP1 (Y2H) [PMID 14743216, 17145710]; PPP1CC (Y2H) [PMID 14743216, 17145710]; HADHA (Y2H) [PMID 14743216, 17145710]; FLNA (Y2H) [PMID 14743216, 17145710]; HSPA1A (Y2H) [PMID 14743216, 17145710]; ACTN4 (Y2H) [PMID 14743216, 17145710]; CAPZB (Y2H) [PMID 14743216, 17145710]; HNRNPA1 (Y2H) [PMID 14743216, 17145710]; HSPA5 (Y2H) [PMID 14743216, 17145710]; RPS27 (Y2H) [PMID 14743216, 17145710]; SPECC1L (IP) [PMID 14743216]; TIAF1 (Y2H) [PMID 14743216, 17145710]; GNAI3 (Y2H) [PMID 14743216, 17145710]; CORO1C (Y2H) [PMID 14743216, 17145710]; HSPA9 (Y2H) [PMID 14743216, 17145710]; C1QBP (Y2H) [PMID 14743216, 17145710]; RPL23 (Y2H) [PMID 14743216, 17145710]; MYL6 (Y2H) [PMID 14743216, 17145710]; MYH10 (Y2H) [PMID 14743216, 17145710]; HSP90AB1 (IP) [PMID 14743216]; TUBA3C (Y2H) [PMID 14743216, 17145710]; GNB2 (Y2H) [PMID 14743216, 17145710]; SKIC8 (Y2H) [PMID 14743216, 17145710]; MPRIP (IP) [PMID 14743216]
Interacts with: TRAF2 (IP) [PMID 16713569]; TPM3 (Y2H) [PMID 14743216, 17145710]; TPM1 (Y2H) [PMID 14743216, 17145710]; GNB1 (Y2H) [PMID 14743216, 17145710]; RIPK1 [PMID 11585904]; MYO6 (Y2H) [PMID 14743216, 17145710]; PRDX1 (Y2H) [PMID 14743216, 17145710]; AIF1L (Y2H) [PMID 14743216, 17145710]; CCT2 (Y2H) [PMID 14743216, 17145710]; HSP90AA1 (Y2H) [PMID 14743216, 17145710]; DAPK1 (Y2H) [PMID 14743216, 17145710]; CAPZA1 (Y2H) [PMID 14743216, 17145710]; PPP1R12A (Y2H) [PMID 14743216, 17145710]; BASP1 (IP) [PMID 14743216]; GNG12 (Y2H) [PMID 14743216, 17145710]; EEF1A2 (Y2H) [PMID 14743216, 17145710]; DNAJA1 (Y2H) [PMID 14743216, 17145710]; SLC25A3 (Y2H) [PMID 14743216, 17145710]; RIPK3 (IP) [PMID 14743216]; RIPK3 (IP) [PMID 14743216]; CALM3 (IP) [PMID 14743216]; RUVBL2 (Y2H) [PMID 14743216, 17145710]; EPRS1 (Y2H) [PMID 14743216, 17145710]; CDC37 (Y2H) [PMID 14743216, 17145710]; SCIN (Y2H) [PMID 14743216, 17145710]
Interacts with: MYO1C (Y2H) [PMID 14743216, 17145710]; TIMM50 (IP) [PMID 14743216]; CLTC (Y2H) [PMID 14743216, 17145710]; CCT7 (Y2H) [PMID 14743216, 17145710]; YWHAE (Y2H) [PMID 14743216, 17145710]; DDX3X (Y2H) [PMID 14743216, 17145710]; CCT5 (Y2H) [PMID 14743216, 17145710]; VIM (Y2H) [PMID 14743216, 17145710]; TUBB (IP) [PMID 14743216]; UBC (IP) [PMID 14743216]; SLC25A5 (Y2H) [PMID 14743216, 17145710]; HSPA1L (Y2H) [PMID 14743216, 17145710]